Sf1 (MGI:MGI:1095403)
Organism: Mus musculus
Type: Gene Ontology causal activity model

Annotated activities:
- Sf1 has RNA binding; input Miat [physical interaction: PMID 25145264]
- Sf1 acts causally upstream of or within Leydig cell differentiation (occurs in testis; results in acquisition of features of Leydig cell) [genetic interaction: PMID 17495005]
- Sf1 acts causally upstream of or within nuclear body organization [mutant phenotype: PMID 25145264]
- Sf1 acts causally upstream of or within regulation of steroid biosynthetic process [genetic interaction: PMID 17495005]
- Sf1 acts causally upstream of or within Leydig cell differentiation (occurs in germ cell of testis; results in acquisition of features of Leydig cell) [genetic interaction: PMID 17495005]
- Sf1 acts causally upstream of or within male sex determination [genetic interaction: PMID 17495005]
Other statements:
- Sf1 (located in cytoplasm) [sequence similarity: PMID 18559850]
- Sf1 (located in nuclear body (part of neuroblast (sensu Vertebrata))) [direct assay: PMID 25145264]
- Sf1 (located in nucleus) [sequence similarity: PMID 18559850]